Pathway figure: Intracellular calcium and cell survival: Intracellular calcium activates the intermediate proteins in the signalling pathways in neuroblastoma
Paper: The Role of Intracellular Calcium for the Development and Treatment of Neuroblastoma. Noothan Jyothi Satheesh, et al. Cancers (Basel). 2015 Jun;7(2):823-848. PMC4491686, F3
Automatic matches of the figure's words to Homo sapiens gene names (unchecked): NGF, BDNF, EGF, EGFR, MYCN, BAD, ALK, CASR

Caption: Intracellular calcium and cell survival: Intracellular calcium activates the intermediate proteins in the signalling pathways in neuroblastoma. Figure illustrates calcium regulating three kinases (AKT, ERK and FAK) that are involved in the cell survival signalling in neuroblastoma. The intracellular calcium and PI3K/AKT pathway influences one another forming a loop, while its impact on other two kinases is mainly via the activation of calmodulins and the CaM dependent protein kinase kinase.
